Pyridoxal 5'-phosphate biosynthesis in Schizosaccharomyces pombe (strain 972 / ATCC 24843) (Fission yeast)

Class: Cofactor biosynthesis

Member: Probable pyridoxal 5'-phosphate synthase subunit PDX1, gene snz1, UniProt O14027, EC 4.3.3.6
  aldehydo-D-ribose 5-phosphate + D-glyceraldehyde 3-phosphate + L-glutamine = pyridoxal 5'-phosphate + L-glutamate + phosphate + 3 H2O + H(+) [RHEA:31507]
  Function: Catalyzes the formation of pyridoxal 5'-phosphate from ribose 5-phosphate (RBP), glyceraldehyde 3-phosphate (G3P) and ammonia. The ammonia is provided by PDX2. Can also use ribulose 5-phosphate and dihydroxyacetone phosphate as substrates, resulting from enzyme-catalyzed isomerization of RBP and G3P, respectively. Also plays an indirect role in resistance to singlet oxygen-generating photosensitizers.
